enabled by YCR099C Scer
GO-CAM causal activity model. Organism: Saccharomyces cerevisiae S288C.
Gene products: YCR099C

Activities:
1. activity of YCR099C [GO_REF:0000015]
   occurs in: cellular_component [GO_REF:0000015]
   part of: biological_process [GO_REF:0000015]